Reaction: (4S,7R)-4-Isopropenyl-7-methyl-2-oxo-oxepanone <-> (3S)-6-Hydroxy-3-isopropenyl-heptanoate (SABIO-RK)